HERV class-II K(HML-2)
Organism: Homo sapiens
Source: UniProt family, subfamily

Members (13):
1. 113, ERVK-10, ERVK-18, ERVK-19, ERVK-21, ERVK-24, ERVK-25, ERVK-6, ERVK-7, ERVK-8, ERVK-9, HERV-K104, HERVK